AP1G1
Organism: Homo sapiens

Complexes listed under this subunit:
AP1G1 x2 [PDB; PDB:1iu1]
APLG1-Rababtin5 complex: AP1G1, RABEP1 [CORUM; PMID 11872161]
APLG1-Rababtin5 complex: AP1G1, RABEP1, RABEP2 [Compleat; PMID 11872161]
AP1G1-PACS1-FURIN complex: AP1G1, FURIN, PACS1 [CORUM, Compleat; PMID 11331585]
AP-type membrane coat adaptor complex: AP4M1, AP1G1, AP3M2, AP1S2, AP3S1 [Compleat; PMID 8076832, 9733768, 8697810, 9653655, 10066790]